benfuracarb
Mus musculus, Comparative Toxicogenomics Database, MeSH C096128

Benfuracarb results in increased expression of mRNA:
- Nr1i3 (PMID 22310298)
